Pathway figure: Investigating the Permeation Mechanism of Typical Phthalic Acid Esters (PAEs) and Membrane Response Using Molecular Dynamics Simulations
Paper: Investigating the Permeation Mechanism of Typical Phthalic Acid Esters (PAEs) and Membrane Response Using Molecular Dynamics Simulations. Yiqiong Bao, et al. Membranes (Basel). 2022 Jun;12(6):596. PMC9228506, F10

Caption: Molecular mechanism of membrane response to PAEs penetration. (a) Permeation pathway of PAEs with two distinct inserting modes. (b) A summary of the effects of PAEs on the lipid bilayer.
